MNXR123959: Alginate production outer membrane protein

Reaction: acetylated alginate [side 1] = acetylated alginate [side 2]
Mass and charge balanced. Transport between compartments.
Compounds:
- acetylated alginate (MNXM10555; metacycM:Acetylated-Alginate), C34H39O33*2, charge -5, SMILES [*]O[C@@H]1O[C@@H](C(=O)[O-])[C@@H](O[C@@H]2O[C@H](C(=O)[O-])[C@@H](O[C@@H]3O[C@@H](C(=O)[O-])[C@@H](O[C@@H]4O[C@H](C(=O)[O-])[C@@H](O[C@@H]5O[C@@H](C(=O)[O-])[C@@H](O[*])[C@H](O)[C@@H]5O)[C@H](O)[C@@H]4OC(C)=O)[C@H](O)[C@@H]3O)[C@H](OC(C)=O)[C@@H]2O)[C@H](O)[C@@H]1O

The same reaction in each source database:
- MetaCyc TRANS-RXN-270: acetylated alginate [inside] => acetylated alginate [outside]
- ModelSEED rxn13920 (Alginate production outer membrane protein; ALGE): Acetylated Alginate [inside] = Acetylated Alginate [outside]
